Melanoma
Homo sapiens pathway, WikiPathways WP4685
Classified as: cancer pathway; disease pathway; melanocyte; melanoma

Melanoma, or malignant melanoma, is a highly aggressive cancer that develops in melanocytes. Many genes have been found to be mutated or amplified in melanoma, with the most commonly mutated genes being BRAF, CDKN2A, NRAS and TP53. MAPK and PI3K/Akt signaling are central to melanoma. 

This pathway is a summary of information from figures 1 and 2 from Kunz and Vera and supplemented with information from KEGG. 

CDKN2A is frequently mutated in melanoma and germline mutations are associated with an increased susceptibility of developing skin cancer. The CDKN2A encodes two proteins, p16 (INK4A) and p14ARF, with different functions. p16 binds to CDK4, which prevents phosphorylation of Rb, thereby controlling the G1 to S transition. Without functioning p16, G1 to S transition can proceed. p14ARF is central to cell cycle regulation, inhibiting MDM2, which normally degrades p53, so loss of p14ARF has a similar effect to loss of p53. 

Protein phosphorylation sites were added based on information from PhosphoSitePlus (R), www.phosphosite.org.

How the pathway is wired (the order is not curated; it follows the arrows of the diagram):
1. KIT {+} -> (PIK3CA, PIK3R1, PIK3R2, PIK3CB, PIK3CD, PIK3R3)
2. KIT {+} -> (KRAS, NRAS, HRAS) (dashed line)
3. (PIK3CA, PIK3R1, PIK3R2, PIK3CB, PIK3CD, PIK3R3) -> PIP3 [melanocyte]
4. PIP3 [melanocyte] -> (AKT1, AKT3, AKT2)
5. (AKT1, AKT3, AKT2) -| BAD {P at Ser75} [melanocyte]
6. (AKT1, AKT3, AKT2) -> Cell survival [melanocyte] (dashed line)
7. (AKT1, AKT3, AKT2) -> MDM2 [nucleus]
8. BAD {P at Ser75} [melanocyte] -> Cell survival [nucleus] (dashed line)
9. MDM2 [nucleus] -| TP53 [nucleus]
10. TP53 [nucleus] drives transcription or translation of CDKN1A [nucleus]
11. CDKN1A [nucleus] -| CDK6:CDK4:CCND1 {P at Thr286} complex
12. (KRAS, NRAS, HRAS) -> (PIK3CA, PIK3R1, PIK3R2, PIK3CB, PIK3CD, PIK3R3)
13. (KRAS, NRAS, HRAS) -> (ARAF, BRAF, RAF1 {P at Thr491})
14. (ARAF, BRAF, RAF1 {P at Thr491}) -> (MAP2K1 {P at Ser222, P at Ser218}, MAP2K2 {P at Ser226, P at Ser222})
15. (MAP2K1 {P at Ser222, P at Ser218}, MAP2K2 {P at Ser226, P at Ser222}) -> (MAPK1 {P at Tyr187, P at Thr185}, MAPK3 {P at Thr202, P at Tyr204})
16. (MAPK1 {P at Tyr187, P at Thr185}, MAPK3 {P at Thr202, P at Tyr204}) -> (CTTN {P at Ser405, P at Ser418}, EXOC7 {P at Ser250}) (promoted by BRAF [melanocyte]; PMID 40872623)
17. (MAPK1 {P at Tyr187, P at Thr185}, MAPK3 {P at Thr202, P at Tyr204}) -> (CDK4, CCND1) (dashed line)
18. (CTTN {P at Ser405, P at Ser418}, EXOC7 {P at Ser250}) -> MMP secretion from tumor cells and actin filament assembly [melanocyte]
19. (CDK4, CCND1) -> Proliferation, differentiation [nucleus] (dashed line)
20. GRM3 [melanocyte] -> (MAP2K1 {P at Ser222, P at Ser218}, MAP2K2 {P at Ser226, P at Ser222}) (dashed line)
21. GRIN2A [melanocyte] -> (CALM1, CALM2, CALM3, CALML3, CALML4, CALML5, CALML6) (dashed line)
22. (CALM1, CALM2, CALM3, CALML3, CALML4, CALML5, CALML6) -> (KRAS, NRAS, HRAS) (dashed line)
23. KDR {+} [melanocyte] -> (KRAS, NRAS, HRAS) (dashed line)
24. CDH1 {v} [melanocyte] -> Disruption of keratinocyte-melanocyte adhesion [melanocyte] (dashed line)
25. Disruption of keratinocyte-melanocyte adhesion [melanocyte] -> Invasion [melanocyte] (dashed line)
26. ITGA [melanocyte] -> RAC1 [melanocyte]
27. RAC1 [melanocyte] -> VCL [melanocyte]
28. RAC1 [melanocyte] -> PAK1 [melanocyte]
29. PAK1 [melanocyte] -> [Regulation of actin cytoskeleton] [melanocyte]
30. PAK1 [melanocyte] -> [p38 MAPK signaling] [melanocyte]
31. ERBB4 [melanocyte] -> (PIK3CA, PIK3R1, PIK3R2, PIK3CB, PIK3CD, PIK3R3)
32. GRB2:SOS2:SOS1:SHC2:SHP2 (PTPN11) complex -> (KRAS, NRAS, HRAS) (dashed line)
33. STK19 (WHR1) [melanocyte] -> (KRAS, NRAS, HRAS)
34. NF1 [melanocyte] -| NRAS [melanocyte]
35. (Vemurafenib, Sorafenib, Regorafenib, Dabrafenib) -| BRAF [melanocyte]
36. BRAF [melanocyte] -> RhoA [melanocyte] (PMID 31659259, 40872623)
37. BRAF [melanocyte] -> PDE5A [melanocyte] (PMID 40872623)
38. RhoA [melanocyte] -> (RhoA, RhoB, RhoC)
39. RhoA [melanocyte] -> Cell reorganization migration, and tissue invasion [melanocyte]
40. PDE5A [melanocyte] -> cGMP [melanocyte]
41. cGMP [melanocyte] -> Cell reorganization migration, and tissue invasion [melanocyte]
42. PREX2 [melanocyte] -| PTEN [melanocyte]
43. PTEN [melanocyte] -| PIP3 [melanocyte]
44. (trametinib, Cobimetinib, Binimetinib) -| (MAP2K1 {P at Ser222, P at Ser218}, MAP2K2 {P at Ser226, P at Ser222})
45. DNA damage [nucleus] -> TP53 [nucleus] (dashed line)
46. TP53 [nucleus] drives transcription or translation of (CDKN1A, BAX, DDB2, POLK, BAK1, GADD45G, GADD45A, GADD45B)
47. (CDKN1A, BAX, DDB2, POLK, BAK1, GADD45G, GADD45A, GADD45B) -> Uncontrolled proliferation Increased survival Genomic instability [nucleus] (dashed line)
48. MITF [nucleus] -> Survival Resistance to chemotherapy [nucleus] (dashed line)
49. p14 ARF (CDKN2A) [nucleus] -| MDM2 [nucleus] (PMID 9529249)
50. CDKN2A [nucleus] -| CDK4 [nucleus]
51. (RB1, E2F1, E2F2, E2F3) -> RB1 {P at Ser249} [nucleus]
52. (RB1, E2F1, E2F2, E2F3) -> (E2F1, E2F2, E2F3) (promoted by CDK6:CDK4:CCND1 {P at Thr286} complex)
53. (E2F1, E2F2, E2F3) -> G1/S progression [nucleus] (dashed line)

Members (70): KRAS, NRAS, GRM3, NF1, VCL, RAC1, MDM2, CDH1, PDE5A, KDR, KIT, ERBB4, PREX2, WHR1, MITF, PAK1, GRB2, SOS2, SOS1, HRAS, ARAF, BRAF, RAF1, MAP2K1, MAPK1, MAPK3, MAP2K2, SHC2, PIK3CA, PIK3R1, PIK3R2, PIK3CB, PIK3CD, PIK3R3, AKT1, AKT3, AKT2, BAD, PTEN, GRIN2A, CALM1, CALM2, CALM3, CALML3, CALML4, CALML5, CALML6, TP53, CDKN1A, BAX, DDB2, POLK, BAK1, GADD45G, GADD45A, GADD45B, CDK6, RB1, CDK4, CCND1, E2F1, E2F2, E2F3, CDKN2A, CTTN, EXOC7, RHOA, RHOB, RHOC, PTPN11

Compounds: cGMP, trametinib, Vemurafenib, Sorafenib, PIP3, Regorafenib, Dabrafenib, Cobimetinib, Binimetinib

Linked pathways: Cell Cycle; p38 MAPK signaling; Regulation of actin cytoskeleton
Diagram labels: RTK; Legend; Activating mutation; Inactivating mutation or loss of heterozygosity; Amplification; Phosphorylation; Decreased expression; Melanocyte; Nucleus
Notes on components:
- RhoA: "The RhoA subfamily (RhoA, RhoB, and RhoC) of GTPases [...] In melanoma the RhoA subfamily, especially RhoC, promotes invasion and metastasis 5, 22, 50, and inhibition of the RhoA isoform suppresses tumor growth" Source: https://doi.org/10.1038/s41388-019-1074-1
- BAD {P at Ser75}: SOS1; son of sevenless homolog 1 (Drosophila)
- CDK6: CDK6; cyclin-dependent kinase 6 [EC:2.7.1.-]
- CDK4: CDK4; cyclin-dependent kinase 4 [EC:2.7.1.-]
- CCND1 {P at Thr286}: CCND3; cyclin D3
- E2F1: E2F1; E2F transcription factor 1
- E2F2: E2F2; E2F transcription factor 2
- E2F3: E2F3; E2F transcription factor 3
- p14 ARF (CDKN2A): Alternate reading frame product of CDKN2A
- CCND1: CCND3; cyclin D3
Literature for components:
- GRM3: PMID 21946352
- NF1: PMID 26091043
- RAC1: PMID 22817889, 26091043, 22842228
- KDR {+}: PMID 26091043
- KIT {+}: PMID 26091043, 22453014
- ERBB4: PMID 19718025
- PREX2: PMID 22622578
- STK19 (WHR1): PMID 22817889
- MITF: PMID 16001072
- GRIN2A: PMID 30987166
- SHP2 (PTPN11): PMID 27650545
References:
- Prickett TD et al. (2011) Exon capture analysis of G protein-coupled receptors identifies activating mutations in GRM3 in melanoma. Nat Genet. PMID 21946352
- Zhang RY et al. (2016) SHP2 phosphatase as a novel therapeutic target for melanoma treatment. Oncotarget. PMID 27650545
- Cosci I et al. (2025) Molecular Basis of BRAF Inhibitor Resistance in Melanoma: A Systematic Review. Pharmaceuticals (Basel). PMID 40872623
- https://www.kegg.jp/dbget-bin/www_bget?pathway+hsa05218. KEGG Pathway hsa05218
- Prickett TD et al. (2009) Analysis of the tyrosine kinome in melanoma reveals recurrent mutations in ERBB4. Nat Genet. PMID 19718025
- (2015) Genomic Classification of Cutaneous Melanoma. Cell. PMID 26091043
- Ren J et al. (2012) ERK1/2 regulate exocytosis through direct phosphorylation of the exocyst component Exo70. Dev Cell. PMID 22595671
- Yelamos O et al. (2016) Non-overlapping Clinical and Mutational Patterns in Melanomas from the Female Genital Tract and Atypical Genital Nevi Journal of Investigative Dermatology. PMID PMC5031419
- Zhang Y et al. (1998) ARF promotes MDM2 degradation and stabilizes p53: ARF-INK4a locus deletion impairs both the Rb and p53 tumor suppression pathways. Cell. PMID 9529249
- Postow MA et al. (2012) Therapeutic implications of KIT in melanoma. Cancer J. PMID 22453014
- Krauthammer M et al. (2012) Exome sequencing identifies recurrent somatic RAC1 mutations in melanoma. Nat Genet. PMID 22842228
- Garraway LA et al. (2005) Integrative genomic analyses identify MITF as a lineage survival oncogene amplified in malignant melanoma. Nature. PMID 16001072
- Misek SA et al. (2020) Rho-mediated signaling promotes BRAF inhibitor resistance in de-differentiated melanoma cells. Oncogene. PMID 31659259
- Hodis E et al. (2012) A landscape of driver mutations in melanoma. Cell. PMID 22817889
- Kunz M et al. (2019) Modelling of Protein Kinase Signaling Pathways in Melanoma and Other Cancers. Cancers (Basel). PMID 30987166
- Berger MF et al. (2012) Melanoma genome sequencing reveals frequent PREX2 mutations. Nature. PMID 22622578